Pathway: glycogen biosynthesis
Organism: Nocardia farcinica (strain IFM 10152)

Class: Glycan biosynthesis

Member: 1,4-alpha-glucan branching enzyme GlgB, gene glgB (NFA_10780), UniProt Q5Z0W8, EC 2.4.1.18
  Transfers a segment of a (1->4)-alpha-D-glucan chain to a primary hydroxy group in a similar glucan chain.
  Evidence for the pathway: by sequence model
Member: Glucose-1-phosphate adenylyltransferase, gene glgC (NFA_47260), UniProt Q5YQG3, EC 2.7.7.27
  alpha-D-glucose 1-phosphate + ATP + H(+) = ADP-alpha-D-glucose + diphosphate [RHEA:12120]
  Function: Involved in the biosynthesis of ADP-glucose, a building block required for the elongation reactions to produce glycogen. Catalyzes the reaction between ATP and alpha-D-glucose 1-phosphate (G1P) to produce pyrophosphate and ADP-Glc.
  Evidence for the pathway: by sequence model
